MNXR108197: 1-acyl-2-oleoyl-sn-glycero-3-phosphocholine:NAD+ delta12-oxidoreductase

Reaction: NADH + 1-acyl-2-(9Z,12Z)-octadecadienoyl-sn-glycero-3-phosphocholine = 1-Acyl-2-oleoyl-sn-glycero-3-phosphocholine + NAD(+)
Not balanced or not checked.
Compounds:
- NADH (MNXM10; chebi:57945), C21H27N7O14P2, charge -2, SMILES NC(=O)C1=CN([C@@H]2O[C@H](COP(=O)([O-])OP(=O)([O-])OC[C@H]3O[C@@H](N4C=NC5=C4N=CN=C5N)[C@H](O)[C@@H]3O)[C@@H](O)[C@H]2O)C=CC1
- 1-acyl-2-(9Z,12Z)-octadecadienoyl-sn-glycero-3-phosphocholine (MNXM4227; chebi:60000), C27H49NO8P*, charge 0, SMILES [*]C(=O)OC[C@H](COP(=O)([O-])OCC[N+](C)(C)C)OC(=O)CCCCCCC/C=C\C/C=C\CCCCC
- 1-Acyl-2-oleoyl-sn-glycero-3-phosphocholine (MNXM732552; keggC:C01282), C27H52NO8P*, charge 1, SMILES [*]C(=O)OCC(COP(=O)(O)OCC[N+](C)(C)C)OC(=O)CCCCCCC/C=C\CCCCCCCC
- NAD(+) (MNXM8; chebi:57540), C21H26N7O14P2, charge -1, SMILES NC(=O)C1=CC=C[N+]([C@@H]2O[C@H](COP(=O)([O-])OP(=O)([O-])OC[C@H]3O[C@@H](N4C=NC5=C4N=CN=C5N)[C@H](O)[C@@H]3O)[C@@H](O)[C@H]2O)=C1
EC numbers: 1.3.1.35 (Transferred entry: 1.14.19.22)

The same reaction in each source database:
- KEGG R03475 (1-acyl-2-oleoyl-sn-glycero-3-phosphocholine:NAD+ delta12-oxidoreductase): 1-Acyl-2-oleoyl-sn-glycero-3-phosphocholine + NAD+ <=> 1-Acyl-2-linoleoyl-sn-glycero-3-phosphocholine + NADH + H+
- ModelSEED rxn02486 (1-acyl-2-oleoyl-sn-glycero-3-phosphocholine:NAD+ delta12-oxidoreductase; 1-acyl-2-oleoyl-sn-glycero-3-phosphocholine:NAD+; R03475; delta12-oxidoreductase): NAD + 1-Acyl-2-oleoyl-sn-glycero-3-phosphocholine = NADH + H+ + 1-Acyl-2-linoleoyl-sn-glycero-3-phosphocholine
